OptFlux repository model iOD907: Glutathione metabolism and Spontaneous
Organism: Kluyveromyces lactis NRRL Y-1140
2 reactions.

- C05422 Dehydroascorbate + C02090 Trypanothione <-> C00072 Ascorbate + C03170_Trypanothione disulfide_C27H47N9O10S2 in the cytoplasmic. R08358 C3 (Trypanothione+Dehydroascorbate<=>Trypanothionedisulfide+Ascorbate), no gene assigned.
- C16664_Tryparedoxin disulfide + C02090 Trypanothione <-> C03170_Trypanothione disulfide_C27H47N9O10S2 + C16663_Tryparedoxin in the cytoplasmic. R08361 C3 (Trypanothione+Tryparedoxindisulfide<=>Trypanothionedisulfide+Tryparedoxin), no gene assigned.